Possible Homo sapiens genes, matched automatically to the figure's text: INPP5E

Caption: The scheme of the general pathway of terpenoid biosynthesis, regardless of the MVA (mevalonate) or MEP (methylerythritol phosphate) origin of precursors. IPP, isopentenyl diphosphate; DMAPP, dimethylallyl diphosphate; GPP, geranyl diphosphate; FPP, farnesyl diphosphate; GGPP, geranylgeranyl diphosphate.
Paper: Metabolic Modifications in Terpenoid and Steroid Pathways Triggered by Methyl Jasmonate in Taxus × media Hairy Roots. Katarzyna Sykłowska-Baranek, et al. Plants (Basel). 2022 May;11(9):1120. PMC9100385, F1
Pathway figure: Metabolic Modifications in Terpenoid and Steroid Pathways Triggered by Methyl Jasmonate in Taxus × media Hairy Roots
